DUOXA1: pathway-derived functional interactions
Reactome functional interaction network. Organism: Homo sapiens.

DUOXA1 is acted on by [expression control] TCF12.